Rieske iron-sulfur protein
Organism: Homo sapiens
Source: UniProt family, family

Members (2):
UQCRFS1, UQCRFS1P1